Succimer
Oryctolagus cuniculus, Comparative Toxicogenomics Database, MeSH D004113

Interactions in context:
- [GAPDH protein co-treated with acetyl phosphate co-treated with NAD co-treated with Succimer] results in increased reduction of sodium arsenate analog (PMID 19474219)
